ADCY3: pathway-derived functional interactions
Reactome functional interaction network. Organism: Homo sapiens.

- ADCY3 acts on and is acted on by [activation, catalysis, same complex, shared input] GNAL.
- ADCY3 inhibits (-) and is acted on by [activation, catalysis, inhibition, same complex, shared input] GNAS.
- ADCY3 is acted on by [activation, same complex, same reaction, shared input] GNAZ.
- ADCY3 is acted on by [activation] EDN1, EDNRA, GNAO1, PRKCE.
- ADCY3 is functionally linked, without direction, to [activation, inhibition, same complex, same reaction, shared input] GNAI1, GNAI2, GNAI3.
- ADCY3 is functionally linked, without direction, to [same complex, same reaction, shared input] GNAT3.
- ADCY3 is functionally linked, without direction, to [same reaction] ADCY1, ADCY2, ADCY4, ADCY5, ADCY6, ADCY7, ADCY8, ADCY9, CALM3.